Pathway figure: Multiple Effects of RASSF1A
Paper: Aberrant DNA methylation in malignant melanoma. Carolina Schinke, et al. Melanoma Res. ;20(4):253-265. PMC3026062, F3
Candidate Homo sapiens genes, from OCR of the figure and alias matching: RASSF4, RASSF9, RASSF10, RASSF5, RASSF7, RASSF8, RASSF6, MOAP1, MST1, SAV1, DLK1, RASSF3, RASSF1, GPR162, RASSF2, CNKSR1

Caption: Multiple Effects of RASSF1A. Its functions as a tumor suppressor gene have shown to be secondary to cell cycle arrest in the G1 and G1/S phase through interaction with cyclin D1 & A2 and mitotic arrest by interacting with microtubule function. It is also thought that RASSF1A might play a role in the apoptosis pathway.
